A compound

Properties
* Formula: C4H5O7P
* Exact mass: 195.9773
* Mol weight: 196.05

Reactions
* this compound <=> 3-(Hydrohydroxyphosphoryl)pyruvate + CO2 (R05165, EC 2.7.8.23)
* this compound <=> Carboxyphosphonopyruvate (R08868, EC 2.7.8.23)
* Phosphonoformyl-CMP + 3-Phospho-D-glycerate <=> this compound + CMP + Orthophosphate (R08887)

Pathways
* Phosphonate and phosphinate metabolism (map00440)
* Biosynthesis of secondary metabolites (map01110)

The compound described above: 1-Carboxyvinyl carboxyphosphonate
KEGG compound C06367
Also called: Carboxyphosphonoenolpyruvate

Cross-references
* PubChem: 8603
* ChEBI: 17056
* KNApSAcK: C00000783
* J-GLOBAL: J365.814G
